Candidate Homo sapiens genes, from OCR of the figure and alias matching: PAX6, ELP4, ADRA1D, B3GNT2, GPR162, IGBP1, EEF1B2P2, BHLHE22, NEUROD1, TUBB4B, EIF2AK3

Caption: A schematic of the maize terpenoid pathway showing differentially expressed enzyme‐encoding genes in the H95 (susceptible) and H95:Rp1‐D (resistant) lines 12, 24, and 120 hr postinoculation (hpi) infected with Puccinia sorghi IN2 and the relative levels of accumulation of specific metabolites in H95 (green bar) and H95:Rp1‐D (pink bar) plants infected with P. sorghi IN2 or mock‐inoculated plants (black bar) 24 and 48 hpi. Metabolite peak intensities (n = 4, average ± SEM) are depicted on the primary y axis. Letters (a–c) represent significantly different treatments (p < .05, one‐way analysis of variance comparison followed by Duncan's test). The vertical scale bar in the top left shows the colours assigned to levels of differential expression (log2[fold change] values) compared to mock. Pink arrows represent accumulated metabolites in the H95:Rp1‐D line, while yellow arrows represent accumulated metabolites in both H95 and H95:Rp1‐D lines. Green lines indicate the stages in the metabolic pathways the protein encoded by each gene is thought to catalyse. Asterisks indicate no significant change (p > .05)
Paper: Analysis of the transcriptomic, metabolomic, and gene regulatory responses to Puccinia sorghi in maize. Saet‐Byul Kim, et al. Mol Plant Pathol. 2021 Apr;22(4):465-479. PMC7938627, F5
Pathway figure: Analysis of the transcriptomic, metabolomic, and gene regulatory responses to Puccinia sorghi in maize
